MNXR104800: Thioguanine exchange

Reaction: Thioguanine [side 1] = Thioguanine [side 2]
Mass and charge balanced. Transport between compartments.
Compounds:
- Thioguanine (MNXM740931; biggM:tgua)

The same reaction in each source database:
- BiGG EX_tgua_e (Thioguanine exchange): Thioguanine [model boundary] = Thioguanine [extracellular]
- BiGG TGUAt (Nucleobase transport, thioguanine (extracellular)): Thioguanine [cytosol] = Thioguanine [extracellular]
